RHEA:24734: hydroxyacid-oxoacid transhydrogenase

Enzyme classification: EC 1.1.99.24, hydroxyacid-oxoacid transhydrogenase
Equation: 4-hydroxybutanoate + 2-oxoglutarate = (R)-2-hydroxyglutarate + succinate semialdehyde
Left side:
- 4-hydroxybutanoate [4-hydroxybutyrate]: CHEBI:16724; formula C4H7O3, charge -1; SMILES O=C([O-])CCCO
- 2-oxoglutarate [2-oxoglutarate(2−)]: CHEBI:16810; formula C5H4O5, charge -2; SMILES O=C([O-])CCC(=O)C(=O)[O-]
Right side:
- (R)-2-hydroxyglutarate [(R)-2-hydroxyglutarate(2−)]: CHEBI:15801; formula C5H6O5, charge -2; SMILES O=C([O-])CC[C@@H](O)C(=O)[O-]
- succinate semialdehyde [4-oxobutanoate]: CHEBI:57706; formula C4H5O3, charge -1; SMILES O=CCCC(=O)[O-]
Reaction SMILES (left to right): O=C([O-])CCCO.O=C([O-])CCC(=O)C(=O)[O-]>>O=C([O-])CC[C@@H](O)C(=O)[O-].O=CCCC(=O)[O-]
Status: approved, chemically balanced.
Cross-references: Reactome R-HSA-880033.4; MetaCyc RXN-14300; Reactome R-HSA-880002.5

Enzymes curated in Swiss-Prot (14 proteins, 14 organisms):
- Homo sapiens (Human): ADHFE1, Hydroxyacid-oxoacid transhydrogenase, mitochondrial (Q8IWW8; experimental; PMID:16435184)
- Aedes aegypti (Yellowfever mosquito) (Culex aegypti): AAEL003729, Probable hydroxyacid-oxoacid transhydrogenase, mitochondrial (Q17EN4)
- Anopheles gambiae (African malaria mosquito): AGAP006646, Probable hydroxyacid-oxoacid transhydrogenase, mitochondrial (Q7Q547)
- Bos taurus (Bovine): ADHFE1, Hydroxyacid-oxoacid transhydrogenase, mitochondrial (A6QP15)
- Caenorhabditis briggsae: hphd-1, Hydroxyacid-oxoacid transhydrogenase, mitochondrial (A8WTJ7; by similarity)
- Caenorhabditis elegans: hphd-1, Hydroxyacid-oxoacid transhydrogenase, mitochondrial (Q9U2M4; by similarity)
- Dictyostelium discoideum (Social amoeba): adhfe1, Probable hydroxyacid-oxoacid transhydrogenase, mitochondrial (Q54GJ7)
- Drosophila melanogaster (Fruit fly): T3dh, Probable hydroxyacid-oxoacid transhydrogenase, mitochondrial (Q9W265)
- Drosophila pseudoobscura pseudoobscura (Fruit fly): GA17444, Probable hydroxyacid-oxoacid transhydrogenase, mitochondrial (Q28XT3)
- Mus musculus (Mouse): Adhfe1, Hydroxyacid-oxoacid transhydrogenase, mitochondrial (Q8R0N6)
- Pongo abelii (Sumatran orangutan) (Pongo pygmaeus abelii): ADHFE1, Hydroxyacid-oxoacid transhydrogenase, mitochondrial (Q5RF11)
- Rattus norvegicus (Rat): Adhfe1, Hydroxyacid-oxoacid transhydrogenase, mitochondrial (Q4QQW3)
- Xenopus laevis (African clawed frog): adhfe1, Hydroxyacid-oxoacid transhydrogenase, mitochondrial (Q08B39)
- Xenopus tropicalis (Western clawed frog) (Silurana tropicalis): adhfe1, Hydroxyacid-oxoacid transhydrogenase, mitochondrial (Q6P371)

Literature: PMID:16435184, PMID:3182820, PMID:16616524
